Regulon: VanR regulon
Organism: Polaromonas naphthalenivorans CJ2
Source: RegPrecise 3
Regulator type: Transcription factor
Regulation mode: repressor
Size: 8 genes in 1 operons
Method: comparative genomics reconstruction; positions are relative to the first gene's start codon
Biological process: Vanillate utilization
Effector: Vanillate
Regulator family: GntR/Others
Regulator locus tag: Pnap_2731
Regulog: VanR - Comamonadaceae

Regulated operons:
- vanR-Pnap_2730-CtesDRAFT_4799-CtesDRAFT_4800-CtesDRAFT_4801-CtesDRAFT_4802-vanA-vanB. Sites: TGAATACA at -201 (score 4.1); TGTATACA at -137 (score 4.9). Genes: vanR (Pnap_2731): Transcriptional regulator for vanillate metabolism, GntR family; Pnap_2730: ABC transporter substrate-binding protein; CtesDRAFT_4799 (Pnap_2729): ABC transporter permease protein; CtesDRAFT_4800 (Pnap_2728): ABC transporter permease protein; CtesDRAFT_4801 (Pnap_2727): ABC transporter ATP-binding protein; CtesDRAFT_4802 (Pnap_2726): ABC transporter ATP-binding protein; vanA (Pnap_2725): Vanillate O-demethylase oxygenase subunit (EC 1.14.13.82); vanB (Pnap_2724): Vanillate O-demethylase oxidoreductase (EC 1.14.13.-).
